Curated chemical-gene interactions, Comparative Toxicogenomics Database
Organism: Mus musculus

Effects on cell and tissue processes:
- the compound affects intestinal stem cell homeostasis, in Intestine, Large (PMID 19528448)

Compound: 5-sulfooxymethylfurfural (MeSH C090107)
